Methoxychlor
Macaca mulatta, Comparative Toxicogenomics Database, MeSH D008731

Methoxychlor affects the activity of protein:
- ESR2 (PMID 15451043)
